Synthetic Routes and Clinical Application of Representative Small-Molecule EGFR Inhibitors for Cancer Therapy
Synthetic Routes and Clinical Application of Representative Small-Molecule EGFR Inhibitors for Cancer Therapy. Ya-Tao Wang, et al. Molecules. 2024 Apr;29(7):1448. PMC11012680, F2

EGFR signal pathway.

Candidate Homo sapiens genes, from OCR of the figure and alias matching: EGFR, GAB1, GRB2, SRC
